A KEGG BRITE hierarchy (part 20 of 34)

## 2. Transferase reactions
      R05934 UDP-N-acetyl-D-galactosamine + G00180  UDP + G00161
    2.4.1.176
      R03680 UDP-glucose + Gibberellin A3  UDP + Gibberellin 2-O-beta-D-glucoside
    2.4.1.177
      R02256 UDP-glucose + trans-Cinnamate  UDP + trans-Cinnamoyl beta-D-glucoside
    2.4.1.178
      R02709 UDP-glucose + 4-Hydroxymandelonitrile  UDP + Taxiphyllin
      R04948 UDP-glucose + Cyanohydrin  Cyanoglycoside + UDP
    2.4.1.179
      R04431 UDP-alpha-D-galactose + D-Galactosyl-(1->4)-beta-D-glucosyl-R  UDP + D-Galactosyl-(1->3)-beta-D-galactosyl-(1->4)-beta-D-glucosyl-R
    2.4.1.180
      R04477 UDP-N-acetyl-D-mannosaminouronate + N-Acetyl-D-glucosaminyldiphosphoundecaprenol  N-Acetyl-beta-D-mannosaminuronosyl-(1->4)-N-acetyl-alpha-D-glucosaminyl-diphospho-ditrans,octacis-undecaprenol + UDP
    2.4.1.181
      R04108 UDP-glucose + Hydroxyanthraquinone  UDP + Glucosyloxyanthraquinone
    2.4.1.182
      R04606 UDP-2,3-bis(3-hydroxytetradecanoyl)glucosamine + Lipid X  UDP + Lipid A disaccharide
    2.4.1.183
      R03996 UDP-glucose + 1,3-alpha-D-Glucan  UDP + 1,3-alpha-D-Glucan
      R06045 1,3-alpha-D-Glucan(n) + UDP-D-glucose  1,3-alpha-D-Glucan(n+1) + UDP
    2.4.1.184
      R04472 2 1,2-Diacyl-3-beta-D-galactosyl-sn-glycerol  1,2-Diacyl-3-O-[beta-D-galactosyl-(1->6)-beta-D-galactosyl]-sn-glycerol + 1,2-Diacyl-sn-glycerol
    2.4.1.185
      R07333 UDP-glucose + Flavanone  UDP + Flavanone 7-O-beta-D-glucoside
      R02897 UDP-glucose + Naringenin  UDP + Naringenin 7-O-beta-D-glucoside
      R08021 UDP-glucose + Hesperetin  UDP + Hesperetin 7-O-glucoside
    2.4.1.186
      R03681 UDP-glucose + Glycogenin  UDP + alpha-D-Glucosylglycogenin
    2.4.1.187
      R05566 UDP-N-acetyl-D-mannosamine + N-Acetyl-D-glucosaminyldiphosphoundecaprenol  UDP + N-Acetyl-beta-D-mannosaminyl-1,4-N-acetyl-D-glucosaminyldiphosphoundecaprenol
      R06129 UDP-N-acetyl-D-mannosamine + N-Acetyl-alpha-D-glucosaminyl-diphospho-ditrans,octacis-undecaprenol  N-Acetyl-beta-D-mannosaminyl-(1->4)-N-acetyl-alpha-D-glucosaminyl-diphospho-ditrans,octacis-undecaprenol + UDP
    2.4.1.188
      R06047 UDP-glucose + N-Acetyl-D-glucosaminyldiphosphoundecaprenol  UDP + beta-D-Glucosyl-1,4-N-acetyl-D-glucosaminyldiphosphoundecaprenol
      R06062 UDP-D-glucose + N-Acetyl-D-glucosaminyldiphosphoundecaprenol  UDP + beta-D-Glucosyl-1,4-N-acetyl-D-glucosaminyldiphosphoundecaprenol
    2.4.1.189
      R03589 UDP-glucuronate + Luteolin  UDP + Luteolin 7-O-glucuronide
    2.4.1.190
      R06827 Luteolin 7-O-glucuronide + UDP-glucuronate  Luteolin 7-O-[beta-D-glucuronosyl-(1->2)-beta-D-glucuronide] + UDP
    2.4.1.191
      R06828 Luteolin 7-O-[beta-D-glucuronosyl-(1->2)-beta-D-glucuronide] + UDP-glucuronate  Luteolin 7-O-[beta-D-glucuronosyl-(1->2)-beta-D-glucuronide]-4'-O-beta-D-glucuronide + UDP
    2.4.1.192
      R04577 UDP-glucose + Nuatigenin  UDP + Nuatigenin 3beta-D-glucopyranoside
    2.4.1.193
      R04359 UDP-glucose + Sarsasapogenin  UDP + Asparagoside A
    2.4.1.194
      R01304 UDP-glucose + 4-Hydroxybenzoate  UDP + 4-(beta-D-Glucosyloxy)benzoate
    2.4.1.195
      R03213 UDP-glucose + Phenylacetothiohydroximate  UDP + Desulfoglucotropeolin
      R08164 Indolylmethylthiohydroximate + UDP-glucose  Indolylmethyl-desulfoglucosinolate + UDP
      R12045 UDP-glucose + (E)-omega-(Methylthio)alkyl-thiohydroximate  UDP + Aliphatic desulfoglucosinolate
      R08661 p-Hydroxyphenylacetothiohydroximate + UDP-glucose  p-Hydroxybenzyldesulphoglucosinolate + UDP
      R08668 4-Methylthiobutylthiohydroximate + UDP-glucose  3-Methylthiopropyl-desulfoglucosinolate + UDP
      R08687 Thiohydroximic acid + UDP-glucose  desulfo-Glucosinolate + UDP
    2.4.1.196
      R01722 UDP-glucose + Nicotinate  UDP + N-Glucosylnicotinate
    2.4.1.198
      R02654 UDP-N-acetyl-alpha-D-glucosamine + 1-Phosphatidyl-D-myo-inositol  UDP + N-Acetyl-D-glucosaminylphosphatidylinositol
      R05916 UDP-N-acetyl-D-glucosamine + 1-Phosphatidyl-D-myo-inositol  UDP + G00143
    2.4.1.199
      R06046 beta-D-Mannosylphosphodecaprenol + 1,6-alpha-D-Mannosyloligosaccharide  Decaprenol phosphate + 1,6-alpha-D-Mannosyl-1,6-alpha-D-mannosyloligosaccharide
      R06074 beta-D-Mannosylphosphodecaprenol + 1,6-alpha-D-Mannosyloligosaccharide(n)  Decaprenol phosphate + 1,6-alpha-D-Mannosyloligosaccharide(n+1)
    2.4.1.201
      R05992 UDP-N-acetyl-D-glucosamine + G00021  UDP + G00022
      R04642 UDP-N-acetyl-alpha-D-glucosamine + N-Acetyl-beta-D-glucosaminyl-1,6-(N-acetyl-beta-D-glucosaminyl-1,2)-alpha-D-mannosyl-R  UDP + N-Acetyl-beta-D-glucosaminyl-1,6-(N-acetyl-beta-D-glucosaminyl-1,2)-(N-acetyl-beta-D-glucosaminyl-1,4)-alpha-D-mannosyl-R
    2.4.1.202
      R04579 UDP-glucose + DIMBOA  UDP + DIMBOA-glucoside
      R07426 UDP-glucose + DIBOA  UDP + DIBOA-glucoside
    2.4.1.203
      R02118 UDP-glucose + Zeatin  UDP + O-beta-D-Glucosylzeatin
    2.4.1.205
      R03679 UDP-alpha-D-galactose + Galactogen  UDP + (1->6)-beta-D-Galactosylgalactogen
    2.4.1.206
      R04493 UDP-N-acetyl-alpha-D-glucosamine + Lactosylceramide  UDP + N-Acetyl-beta-D-glucosaminyl-(1->3)-beta-D-galactosyl-(1->4)-beta-D-glucosyl-(11)-ceramide
      R05971 UDP-N-acetyl-D-glucosamine + Lactosylceramide  UDP + Lc3Cer
    2.4.1.208
      R05164 UDP-glucose + 1,2-Diacyl-3-alpha-D-glucosyl-sn-glycerol  UDP + alpha-Kojibiosyldiacylglycerol
    2.4.1.209
      R05324 UDP-glucose + cis-p-Coumarate  4'-O-beta-D-Glucosyl-cis-p-coumarate + UDP
    2.4.1.210
      R05325 UDP-glucose + Limonin  Glucosyl-limonin + UDP
      R08859 Limonoate A-ring-lactone + UDP-glucose  Glucosyl-limonin + UDP
    2.4.1.211
      R05326 Lacto-N-biose + Orthophosphate  alpha-D-Galactose 1-phosphate + N-Acetyl-D-glucosamine
      R06057 Lacto-N-biose + Orthophosphate  alpha-D-Galactose 1-phosphate + N-Acetyl-D-glucosamine
    2.4.1.212
      R05327 n UDP-N-acetyl-alpha-D-glucosamine + n UDP-glucuronate  Hyaluronate + 2n UDP
      R06068 n UDP-N-acetyl-D-glucosamine + n UDP-D-glucuronate  Hyaluronic acid + 2n UDP
    2.4.1.213
      R05328 ADP-glucose + sn-Glycerol 3-phosphate  2-(alpha-D-Glucosyl)-sn-glycerol 3-phosphate + ADP
    2.4.1.214
      R06015 GDP-L-fucose + G00015  GDP + G00178
      R09318 GDP-L-fucose + G00179  GDP + G13056
      R11318 GDP-L-fucose + G10770  GDP + G05477
    2.4.1.215
      R07260 UDP-glucose + cis-Zeatin  UDP + O-beta-D-Glucopyranosyl-cis-zeatin
    2.4.1.216
      R05767 alpha,alpha'-Trehalose 6-phosphate + Orthophosphate  D-Glucose 6-phosphate + beta-D-Glucose 1-phosphate
      R06044 Trehalose 6-phosphate + Orthophosphate  D-Glucose 6-phosphate + beta-D-Glucose 1-phosphate
    2.4.1.217
      R05768 GDP-mannose + 3-Phospho-D-glycerate  GDP + 2-(alpha-D-Mannosyl)-3-phosphoglycerate
    2.4.1.218
      R05769 UDP-glucose + Hydroquinone  UDP + Arbutin
    2.4.1.219
      R05882 UDP-glucose + Vomilenine  UDP + Raucaffricine
    2.4.1.220
      R06048 UDP-glucose + Indoxyl  UDP + Indican
    2.4.1.221
      R09295 GDP-L-fucose + [Protein]-L-serine  GDP + G13052
    2.4.1.222
      R09296 UDP-N-acetyl-D-glucosamine + G13052  UDP + G13053
    2.4.1.223
      R05930 UDP-N-acetyl-D-glucosamine + G00157  UDP + G00162
      R07397 UDP-N-acetyl-alpha-D-glucosamine + 3-beta-D-Glucuronosyl-3-beta-D-galactosyl-4-beta-D-galactosyl-O-beta-D-xylosylprotein  UDP + alpha-N-Acetyl-D-glucosaminyl-(1->4)-beta-D-glucuronosyl-(1->3)-beta-D-galactosyl-(1->3)-beta-D-galactosyl-(1->4)-beta-D-xylosylproteoglycan
    2.4.1.224
      R07334 beta-D-Glucuronosyl-(1->4)-N-acetyl-alpha-D-glucosaminylproteoglycan + UDP-N-acetyl-alpha-D-glucosamine  UDP + N-Acetyl-alpha-D-glucosaminyl-(1->4)-beta-D-glucuronosyl-(1->4)-N-acetyl-alpha-D-glucosaminylproteoglycan
      R05936 UDP-N-acetyl-D-glucosamine + G00163  UDP + G00164
      R10139 G00165 + UDP-N-acetyl-D-glucosamine  G13062 + UDP
    2.4.1.225
      R07335 UDP-glucuronate + N-Acetyl-alpha-D-glucosaminyl-(1->4)-beta-D-glucuronosylproteoglycan  UDP + beta-D-Glucuronosyl-(1->4)-N-acetyl-alpha-D-glucosaminyl-(1->4)-beta-D-glucuronosylproteoglycan
      R05935 UDP-D-glucuronate + G00162  UDP + G00163
      R10138 G00164 + UDP-D-glucuronate  G00165 + UDP
    2.4.1.226
      R05931 UDP-D-glucuronate + G00158  UDP + G00159
      R05933 UDP-D-glucuronate + G00160  UDP + G00180
      R07336 UDP-glucuronate + N-Acetyl-beta-D-galactosaminyl-(1->4)-beta-D-glucuronosylproteoglycan  UDP + beta-D-Glucuronosyl-(1->3)-N-acetyl-beta-D-galactosaminyl-(1->4)-beta-D-glucuronosylproteoglycan
    2.4.1.227
      R05662 MurAc(oyl-L-Ala-D-gamma-Glu-L-Lys-D-Ala-D-Ala)-diphospho-undecaprenol + UDP-N-acetyl-alpha-D-glucosamine  Undecaprenyl-diphospho-N-acetylmuramoyl-(N-acetylglucosamine)-L-alanyl-gamma-D-glutamyl-L-lysyl-D-alanyl-D-alanine + UDP
      R05032 Undecaprenyl-diphospho-N-acetylmuramoyl-L-alanyl-D-glutamyl-meso-2,6-diaminopimeloyl-D-alanyl-D-alanine + UDP-N-acetyl-alpha-D-glucosamine  Undecaprenyl-diphospho-N-acetylmuramoyl-(N-acetylglucosamine)-L-alanyl-D-glutamyl-meso-2,6-diaminopimeloyl-D-alanyl-D-alanine + UDP
      R06172 G10551 + UDP-N-acetyl-D-glucosamine  G10550 + UDP
      R06173 G10552 + UDP-N-acetyl-D-glucosamine  G10553 + UDP
      R06174 G10556 + UDP-N-acetyl-D-glucosamine  G10555 + UDP
    2.4.1.228
      R03486 UDP-alpha-D-galactose + Lactosylceramide  UDP + alpha-D-Galactosyl-(1->4)-beta-D-galactosyl-(1->4)-beta-D-glucosyl-(11)-ceramide
      R05960 UDP-D-galactose + Lactosylceramide  UDP + Globotriaosylceramide
      R11375 UDP-D-galactose + Paragloboside  UDP + IV4Gala-nLc4-Cer
      R11376 UDP-D-galactose + Globoside  UDP + IV4-alpha-Gal-Gb4Cer
      R11377 UDP-D-galactose + NORint  UDP + NOR2 antigen
    2.4.1.230
      R07264 2-alpha-D-Glucosyl-D-glucose + Orthophosphate  D-Glucose + beta-D-Glucose 1-phosphate
    2.4.1.231
      R07265 alpha,alpha-Trehalose + Orthophosphate  alpha-D-Glucose + D-Glucose 1-phosphate
    2.4.1.232
      R06986 GDP-D-mannose + G00011  GDP + G10694
      R08599 GDP-D-mannose + G10694  GDP + G01813
    2.4.1.234
      R06808 Kaempferol + UDP-alpha-D-galactose  Kaempferol-3-O-galactoside + UDP
    2.4.1.236
      R07337 UDP-L-rhamnose + Flavanone 7-O-beta-D-glucoside  UDP + Flavanone 7-O-[alpha-L-rhamnosyl-(1->2)-beta-D-glucoside]
      R06820 Naringenin 7-O-beta-D-glucoside + UDP-L-rhamnose  Naringin + UDP
      R06826 Apigenin 7-O-beta-D-glucoside + UDP-L-rhamnose  Apigenin 7-O-neohesperidoside + UDP
      R06829 Luteolin 7-O-beta-D-glucoside + UDP-L-rhamnose  Scolymoside + UDP
      R08022 Hesperetin 7-O-glucoside + UDP-L-rhamnose  Neohesperidin + UDP
    2.4.1.237
      R07338 UDP-glucose + Flavonol  UDP + Flavonol 7-O-beta-D-glucoside
      R06810 Quercetin + UDP-glucose  Quercimeritrin + UDP
    2.4.1.238
      R07912 Delphinidin 3,5-diglucoside + UDP-glucose  Delphinidin 3,5,3'-triglucoside + UDP
      R07266 UDP-glucose + Anthocyanin  UDP + Anthocyanin 3'-O-beta-D-glucoside
      R07913 Delphinidin 3-O-(6''-O-malonyl)-beta-D-glucoside + UDP-glucose  Delphinidin 3-O-(6''-O-malonyl)-beta-glucoside-3'-O-beta-glucoside + UDP
      R07923 Delphinidin 3-glucoside 5-caffoyl-glucoside + UDP-glucose  Albireodelphin + UDP
    2.4.1.239
      R07339 UDP-glucose + Flavonol 3-O-beta-D-glucoside  UDP + Flavonol 3-O-beta-D-glucosyl-(1->2)-beta-D-glucoside
      R06804 Kaempferol 3-O-glucoside + UDP-glucose  Kaempferol 3-O-beta-D-glucosyl-(1->2)-beta-D-glucoside + UDP
      R06812 Isoquercitrin + UDP-glucose  Quercetin 3-O-beta-D-glucosyl-(1->2)-beta-D-glucoside + UDP
    2.4.1.240
      R07340 UDP-glucose + Flavonol 3-O-beta-D-glucosyl-(1->2)-beta-D-glucoside  UDP + Flavonol 3-O-beta-D-glucosyl-(1->2)-beta-D-glucosyl-(1->2)-beta-D-glucoside
      R06805 Kaempferol 3-O-beta-D-glucosyl-(1->2)-beta-D-glucoside + UDP-glucose  Kaempferol 3-sophorotrioside + UDP
      R06813 Quercetin 3-O-beta-D-glucosyl-(1->2)-beta-D-glucoside + UDP-glucose  Quercetin 3-sophorotrioside + UDP
    2.4.1.241
      R04469 1,2-Diacyl-3-beta-D-galactosyl-sn-glycerol + UDP-alpha-D-galactose  Digalactosyl-diacylglycerol + UDP
    2.4.1.242
      R07261 NDP-glucose + Amylose  NDP + Amylose
      R00292 UDP-glucose + Amylose  UDP + Amylose
      R02421 ADP-glucose + Amylose  ADP + Amylose
    2.4.1.244
      R07610 UDP-N-acetyl-D-galactosamine + G00388  UDP + G05309
      R07611 UDP-N-acetyl-D-galactosamine + G05309  UDP + G00704
    2.4.1.245
      R10525 NDP-glucose + D-Glucose  alpha,alpha-Trehalose + NDP
      R08946 ADP-glucose + D-Glucose  alpha,alpha-Trehalose + ADP
      R11306 UDP-glucose + D-Glucose  alpha,alpha-Trehalose + UDP
    2.4.1.246
      R08947 GDP-mannose + D-Fructose 6-phosphate  GDP + beta-D-Fructofuranosyl-alpha-D-mannopyranoside 6F-phosphate
    2.4.1.247
      R09632 beta-D-Galactosyl-(1->4)-L-rhamnose + Orthophosphate  L-Rhamnose + alpha-D-Galactose 1-phosphate
    2.4.1.249
      R07913 Delphinidin 3-O-(6''-O-malonyl)-beta-D-glucoside + UDP-glucose  Delphinidin 3-O-(6''-O-malonyl)-beta-glucoside-3'-O-beta-glucoside + UDP
      R07914 Delphinidin 3-O-(6''-O-malonyl)-beta-glucoside-3'-O-beta-glucoside + UDP-glucose  Ternatin C5 + UDP
      R10063 2 UDP-glucose + Delphinidin 3-O-(6''-O-malonyl)-beta-D-glucoside  2 UDP + Ternatin C5
    2.4.1.250
      R09634 UDP-N-acetyl-alpha-D-glucosamine + 1D-myo-Inositol 3-phosphate  1-O-(2-Acetamido-2-deoxy-alpha-D-glucopyranosyl)-1D-myo-inositol 3-phosphate + UDP
    2.4.1.251
      R09734 GDP-mannose + D-GlcA-beta-(1->2)-D-Man-alpha-(1->3)-D-Glc-beta-(1->4)-D-Glc-alpha-1-diphospho-ditrans,octacis-undecaprenol  GDP + D-Man-beta-(1->4)-GlcA-beta-(1->2)-D-Man-alpha-(1->3)-D-Glc-beta-(1->4)-D-Glc-alpha-1-diphospho-ditrans,octacis-undecaprenol
    2.4.1.252
      R09733 GDP-mannose + D-Glc-beta-(1->4)-Glc-alpha-1-diphospho-ditrans,octacis-undecaprenol  GDP + D-Man-alpha-(1->3)-D-Glc-beta-(1->4)-D-Glc-alpha-1-diphospho-ditrans,octacis-undecaprenol
    2.4.1.253
      R09529 UDP-glucuronate + Baicalein  UDP + Baicalin
    2.4.1.254
      R09635 UDP-glucuronate + Cyanidin 3-O-glucoside  UDP + Cyanidin 3-O-(2-O-beta-D-glucuronosyl)-beta-D-glucoside
      R07932 Cyanidin 3-O-(6-O-malonyl-beta-D-glucoside) + UDP-glucuronate  Cyanidin-3-O-(6''-O-malonyl-2''-O-glucuronyl)glucoside + UDP
    2.4.1.255
      R09676 UDP-N-acetyl-alpha-D-glucosamine + [Protein]-L-serine  UDP + [Protein]-3-O-(N-acetyl-D-glucosaminyl)-L-serine
      R09677 UDP-N-acetyl-alpha-D-glucosamine + [Protein]-L-threonine  UDP + [Protein]-3-O-(N-acetyl-D-glucosaminyl)-L-threonine
      R09304 UDP-N-acetyl-D-glucosamine + [Protein]-L-serine  UDP + G12573
    2.4.1.256
      R06264 Dolichyl D-glucosyl phosphate + G10599  Dolichyl phosphate + G00008
    2.4.1.257
      R06238 GDP-D-mannose + G00004  GDP + G00005
    2.4.1.258
      R06258 Dolichyl phosphate D-mannose + G00006  Dolichyl phosphate + G10595
    2.4.1.259
      R06259 Dolichyl phosphate D-mannose + G10595  Dolichyl phosphate + G10596
    2.4.1.260
      R06260 Dolichyl phosphate D-mannose + G10596  Dolichyl phosphate + G10597
    2.4.1.261
      R06261 Dolichyl phosphate D-mannose + G10597  Dolichyl phosphate + G00007
    2.4.1.262
      R09636 UDP-glucuronate + Soyasapogenol B  UDP + Soyasapogenol B 3-O-D-glucuronide
    2.4.1.263
      R07575 Abscisate + UDP-glucose  Abscisic acid glucose ester + UDP
    2.4.1.264
      R09732 UDP-glucuronate + D-Man-alpha-(1->3)-D-Glc-beta-(1->4)-D-Glc-alpha-1-diphospho-ditrans,octacis-undecaprenol  UDP + D-GlcA-beta-(1->2)-D-Man-alpha-(1->3)-D-Glc-beta-(1->4)-D-Glc-alpha-1-diphospho-ditrans,octacis-undecaprenol
    2.4.1.265
      R06263 Dolichyl D-glucosyl phosphate + G10598  Dolichyl phosphate + G10599
    2.4.1.266
      R09663 NDP-glucose + 3-Phospho-D-glycerate  NDP + 2-O-(alpha-D-Glucopyranosyl)-3-phospho-D-glycerate
    2.4.1.267
      R06262 Dolichyl D-glucosyl phosphate + G00007  Dolichyl phosphate + G10598
    2.4.1.268
      R09665 ADP-glucose + D-Glycerate  2-O-(alpha-D-Glucopyranosyl)-D-glycerate + ADP
    2.4.1.269
      R09666 GDP-mannose + D-Glycerate  GDP + 2-O-(alpha-D-Mannosyl)-D-glycerate
    2.4.1.270
      R09667 GDP-mannose + 2-O-(alpha-D-Glucopyranosyl)-3-phospho-D-glycerate  GDP + 2-O-[2-O-(alpha-D-Mannopyranosyl)-alpha-D-glucopyranosyl]-3-phospho-D-glycerate
    2.4.1.271
      R09757 UDP-glucose + Crocetin  UDP + beta-D-Glucosyl crocetin
      R09758 UDP-glucose + beta-D-Glucosyl crocetin  UDP + Bis(beta-D-glucosyl) crocetin
      R09759 UDP-glucose + beta-D-Gentiobiosyl crocetin  UDP + trans-Crocetin (beta-D-glucosyl) (beta-D-gentibiosyl) ester
    2.4.1.272
      R09753 UDP-alpha-D-galactose + Soyasapogenol B 3-O-D-glucuronide  UDP + Soyasaponin III
    2.4.1.273
      R09754 UDP-L-rhamnose + Soyasaponin III  UDP + Soyasaponin I
    2.4.1.274
      R03354 Glucosylceramide + UDP-alpha-D-galactose  Lactosylceramide + UDP
      R06276 Glucosylceramide + UDP-D-galactose  Lactosylceramide + UDP
    2.4.1.275
      R05977 UDP-D-galactose + Lc3Cer  UDP + Paragloboside
      R09755 UDP-alpha-D-galactose + N-Acetyl-beta-D-glucosaminyl-(1->3)-beta-D-galactosyl-(1->4)-beta-D-glucosyl-(11)-ceramide  UDP + beta-D-Galactosyl-(1->4)-N-acetyl-beta-D-glucosaminyl-(1->3)-beta-D-galactosyl-(1->4)-beta-D-glucosyl-(11)-ceramide
    2.4.1.276
      R07574 Zeaxanthin + 2 UDP-glucose  Zeaxanthin diglucoside + 2 UDP
    2.4.1.277
      R06460 10-Deoxymethynolide + dTDP-D-desosamine  10-Deoxymethymycin + dTDP
      R06461 Narbonolide + dTDP-D-desosamine  Narbomycin + dTDP
    2.4.1.278
      R05531 dTDP-D-desosamine + 3-O-alpha-Mycarosylerythronolide B  Erythromycin D + dTDP
    2.4.1.279
      R09941 Nigerose + Orthophosphate  D-Glucose + beta-D-Glucose 1-phosphate
    2.4.1.280
      R09942 Chitobiose + Orthophosphate  N-Acetyl-D-glucosamine + N-Acetyl-alpha-D-glucosamine 1-phosphate
    2.4.1.281
      R09943 4-O-beta-D-Mannopyranosyl-D-glucopyranose + Orthophosphate  D-Glucose + D-Mannose 1-phosphate
    2.4.1.282
      R10098 3-O-alpha-D-Glucopyranosyl-L-rhamnopyranose + Orthophosphate  L-Rhamnose + beta-D-Glucose 1-phosphate
    2.4.1.283
      R08894 UDP-N-acetyl-alpha-D-glucosamine + 2-Deoxystreptamine  UDP + 2'-N-Acetylparomamine
    2.4.1.284
      R10096 UDP-glucose + 2-Deoxystreptamine  UDP + 2'-Deamino-2'-hydroxyparomamine
    2.4.1.285
      R08900 UDP-N-acetyl-alpha-D-glucosamine + Ribostamycin  UDP + 2'''-N-Acetyl-6'''-deamino-6'''-hydroxyneomycin C
    2.4.1.286
      R08006 Naringenin chalcone + UDP-glucose  2',4,4',6'-Tetrahydroxychalcone 4'-O-glucoside + UDP
      R08007 Eriodictyol chalcone + UDP-glucose  2',3,4,4',6'-Peptahydroxychalcone 4'-O-glucoside + UDP
    2.4.1.287
      R12078 UDP-alpha-D-galactofuranose + Rhamnosyl-N-acetyl-glucosaminyl-decaprenyl diphosphate  UDP + Glycolipid 3
      R12079 UDP-alpha-D-galactofuranose + Glycolipid 3  UDP + Glycolipid 4
    2.4.1.288
      R12080 UDP-alpha-D-galactofuranose + Glycolipid 4  UDP + Glycolipid 5
    2.4.1.289
      R10175 dTDP-L-rhamnose + N-Acetyl-alpha-D-glucosaminyl-diphospho-trans,octacis-decaprenol  dTDP + alpha-L-Rhamnopyranosyl-(1->3)-N-acetyl-alpha-D-glucosaminyl-diphospho-trans,octacis-decaprenol
      R12077 dTDP-L-rhamnose + GlcNAc-pyrophosphoryldecaprenol  dTDP + Rhamnosyl-N-acetyl-glucosaminyl-decaprenyl diphosphate
    2.4.1.290
      R10188 UDP-N-acetyl-D-galactosamine + N,N'-Diacetyl-alpha-D-bacillosaminyldiphospho-tritrans,heptacis-undecaprenol  UDP + N-Acetyl-D-galactosaminyl-alpha-(1->3)-N,N'-diacetyl-alpha-D-bacillosaminyldiphospho-tritrans,heptacis-undecaprenol
    2.4.1.294
      R10240 UDP-alpha-D-galactose + Cyanidin  UDP + Cyanidin 3-O-galactoside
    2.4.1.295
      R10265 UDP-glucose + Anthocyanidin 3-O-beta-D-sambubioside  UDP + Anthocyanidin 5-O-beta-D-glucoside 3-O-beta-D-sambubioside
      R10293 Pelargonidin 3-O-beta-D-sambubioside + UDP-glucose  Pelargonidin 5-O-beta-D-glucoside 3-O-beta-D-sambubioside + UDP
      R10294 Cyanidin 3-O-beta-D-sambubioside + UDP-glucose  Cyanidin 5-O-beta-D-glucoside 3-O-beta-D-sambubioside + UDP
      R10295 Delphinidin 3-O-beta-D-sambubioside + UDP-glucose  Delphinidin 5-O-beta-D-glucoside 3-O-beta-D-sambubioside + UDP
    2.4.1.296
      R10264 UDP-glucose + Anthocyanidin 3-O-[2-O-(4-coumaroyl)-alpha-L-rhamnosyl-(1->6)-beta-D-glucoside]  UDP + Anthocyanidin 3-O-[2-O-(4-coumaroyl)-alpha-L-rhamnosyl-(1->6)-beta-D-glucoside] 5-O-beta-D-glucoside
    2.4.1.297
      R10263 UDP-glucose + Anthocyanidin 3-O-beta-D-glucoside  UDP + Anthocyanidin 3-O-sophoroside
      R07877 Pelargonidin 3-O-glucoside + UDP-glucose  Pelargonidin 3-O-sophoroside + UDP
      R07878 Cyanidin 3-O-glucoside + UDP-glucose  Cyanidin 3-O-sophoroside + UDP
      R07879 Delphinidin 3-O-glucoside + UDP-glucose  Delphinidin 3-O-sophoroside + UDP
    2.4.1.298
      R10262 UDP-glucose + Anthocyanidin 3-O-beta-D-glucoside  UDP + Anthocyanidin-3,5-diglucoside
      R06546 Cyanidin 3-O-glucoside + UDP-glucose  Cyanidin 3,5-O-diglucoside + UDP
      R06547 Cyanidin 3-O-(6-O-p-coumaroyl)glucoside + UDP-glucose  Cyanidin 3-O-(6-O-p-coumaroyl)glucoside-5-O-glucoside + UDP
      R07874 Pelargonidin 3-O-glucoside + UDP-glucose  Pelargonin + UDP
      R07911 Delphinidin 3-O-glucoside + UDP-glucose  Delphinidin 3,5-diglucoside + UDP
    2.4.1.299
      R10261 1-O-Sinapoyl-beta-D-glucose + Cyanidin 3-O-glucoside  Sinapate + Cyanidin 3,5-O-diglucoside
      R10298 Pelargonidin 3-O-glucoside + 1-O-Sinapoyl-beta-D-glucose  Pelargonin + Sinapate
      R10299 Delphinidin 3-O-glucoside + 1-O-Sinapoyl-beta-D-glucose  Delphinidin 3,5-diglucoside + Sinapate
    2.4.1.300
      R10259 1-O-Vanilloyl-beta-D-glucose + Cyanidin 3-O-glucoside  Vanillate + Cyanidin 3,7-di-O-beta-D-glucoside
      R10296 1-O-Vanilloyl-beta-D-glucose + Pelargonidin 3-O-glucoside  Vanillate + Pelargonidin 3,7-di-O-beta-D-glucoside
      R10297 1-O-Vanilloyl-beta-D-glucose + Delphinidin 3-O-glucoside  Vanillate + Delphinidin 3,7-di-O-beta-D-glucoside
    2.4.1.301
      R10424 UDP-kanosamine + 2'-Deamino-2'-hydroxyneamine  UDP + Kanamycin A
      R10425 UDP-kanosamine + Neamine  UDP + Kanamycin B
      R10426 UDP-kanosamine + Paromamine  UDP + Kanamycin C
      R10427 UDP-kanosamine + 2'-Deamino-2'-hydroxyparomamine  UDP + Kanamycin X
      R11271 UDP-glucose + 2'-Deamino-2'-hydroxyneamine  UDP + Kanamycin D
      R11272 UDP-glucose + Neamine  UDP + 3''-Deamino-3''-hydroxykanamycin B
    2.4.1.302
      R06770 Novobiocic acid + dTDP-5-dimethyl-L-lyxose  Demethyldecarbamoylnovobiocin + dTDP
    2.4.1.303
      R10432 UDP-alpha-D-galactose + N-Acetyl-D-glucosaminyldiphosphoundecaprenol  UDP + beta-D-Gal-(1->3)-alpha-D-GlcNAc-diphospho-ditrans,octacis-undecaprenol
    2.4.1.304
      R10433 UDP-alpha-D-galactose + N-Acetyl-D-glucosaminyldiphosphoundecaprenol  UDP + beta-D-Gal-(1->4)-alpha-D-GlcNAc-diphospho-ditrans,octacis-undecaprenol
    2.4.1.305
      R10434 UDP-glucose + N-Acetyl-D-glucosaminyldiphosphoundecaprenol  UDP + beta-D-Glc-(1->3)-alpha-D-GlcNAc-diphospho-ditrans,octacis-undecaprenol
    2.4.1.306
      R10435 UDP-N-acetyl-D-galactosamine + N-Acetyl-alpha-D-galactosaminyl-diphospho-ditrans,octacis-undecaprenol  UDP + alpha-D-GalNAc-(1->3)-alpha-D-GalNAc-diphospho-ditrans,octacis-undecaprenol
    2.4.1.308
      R10439 GDP-L-fucose + beta-D-Gal-(1->3)-alpha-D-GalNAc-(1->3)-alpha-D-GalNAc-diphospho-ditrans,octacis-undecaprenol  GDP + alpha-L-Fuc-(1->2)-beta-D-Gal-(1->3)-alpha-D-GalNAc-(1->3)-alpha-D-GalNAc-diphospho-ditrans,octacis-undecaprenol
    2.4.1.309
      R10440 UDP-alpha-D-galactose + alpha-L-Fuc-(1->2)-beta-D-Gal-(1->3)-alpha-D-GalNAc-(1->3)-alpha-D-GalNAc-diphospho-ditrans,octacis-undecaprenol  UDP + alpha-D-Gal-(1->3)-(alpha-L-Fuc-(1->2))-beta-D-Gal-(1->3)-alpha-D-GalNAc-(1->3)-alpha-D-GalNAc-diphospho-ditrans,octacis-undecaprenol
    2.4.1.310
      R10594 UDP-glucose + Vancomycin aglycone  UDP + Desvancosaminyl-vancomycin
    2.4.1.311
      R10595 dTDP-L-epivancosamine + Desvancosaminyl-vancomycin  dTDP + Chloroorienticin B
    2.4.1.312
      R10596 UDP-N-acetyl-alpha-D-glucosamine + 3-O-(alpha-D-Mannosyl)-L-threonyl-[protein]  UDP + 3-O-[N-Acetyl-beta-D-glucosaminyl-(1->4)-alpha-D-mannosyl]-L-threonyl-[protein]
      R11407 UDP-N-acetyl-D-glucosamine + G13027  UDP + G13087
    2.4.1.313
      R10620 3-O-[N-Acetyl-beta-D-glucosaminyl-(1->4)-alpha-D-mannosyl]-L-threonyl-[protein] + UDP-N-acetyl-D-galactosamine  3-O-[N-Acetyl-beta-D-galactosaminyl-(1->3)-N-acetyl-beta-D-glucosaminyl-(1->4)-alpha-D-mannosyl]-L-threonyl-[protein] + UDP
      R12292 G13087 + UDP-N-acetyl-D-galactosamine  O-mannose core M3 + UDP
      R07614 UDP-N-acetyl-D-galactosamine + G00025  UDP + G13023
    2.4.1.314
      R10607 UDP-glucose + Ginsenoside Rd  UDP + Ginsenoside Rb1
    2.4.1.315
      R04377 3-D-Glucosyl-1,2-diacylglycerol + UDP-glucose  Diglucosyldiacylglycerol + UDP
      R10807 Diglucosyldiacylglycerol + UDP-glucose  Triglucosyldiacylglycerol + UDP
      R12899 UDP-D-glucose + beta-Glc-DAG  UDP + Glc2-DAG
      R02689 UDP-glucose + 1,2-Diacyl-sn-glycerol  UDP + 3-D-Glucosyl-1,2-diacylglycerol
      R12898 UDP-D-glucose + 1,2-Diacyl-sn-glycerol  UDP + beta-Glc-DAG
    2.4.1.316
      R06450 Tylactone + dTDP-D-mycaminose  5-O-beta-D-Mycaminosyltylactone + dTDP
    2.4.1.317
      R06451 5-O-beta-D-Mycaminosyltylonolide + dTDP-6-deoxy-D-allose  Demethyllactenocin + dTDP
    2.4.1.318
      R06452 Demethyllactenocin + dTDP-L-mycarose  Demethylmacrocin + dTDP
    2.4.1.319
      R10811 1,4-beta-D-Mannooligosaccharide(n) + (n-2) Orthophosphate  Mannobiose + (n-2) D-Mannose 1-phosphate
    2.4.1.320
      R10829 beta-D-Mannosyl-1,4-N-acetyl-D-glucosamine + Orthophosphate  N-Acetyl-D-glucosamine + D-Mannose 1-phosphate
    2.4.1.321
      R10832 Cellobionate + Orthophosphate  D-Glucose 1-phosphate + D-Gluconic acid
    2.4.1.322
      R10833 dTDP-L-vancosamine + Desvancosaminyl-vancomycin  dTDP + Vancomycin
    2.4.1.323
      R10834 UDP-glucose + 7-Deoxyloganetate  UDP + 7-Deoxyloganate
    2.4.1.324
      R10835 UDP-glucose + 7-Deoxyloganetin  UDP + Deoxyloganin
    2.4.1.325
      R10303 N-Acetyl-beta-D-mannosaminuronosyl-(1->4)-N-acetyl-alpha-D-glucosaminyl-diphospho-ditrans,octacis-undecaprenol + dTDP-4-acetamido-4,6-dideoxy-alpha-D-galactose  4-Acetamido-4,6-dideoxy-alpha-D-galactosyl-(1->4)-N-acetyl-beta-D-mannosaminuronosyl-(1->4)-N-acetyl-alpha-D-glucosaminyl-diphospho-ditrans,octacis-undecaprenol + dTDP
    2.4.1.326
      R09331 Aklavinone + dTDP-beta-L-rhodosamine  Aclacinomycin T + dTDP
    2.4.1.327
      R09332 Aclacinomycin T + dTDP-2-deoxy-beta-L-fucose  Aclacinomycin S + dTDP
    2.4.1.328
      R05530 Erythronolide B + dTDP-L-mycarose  3-O-alpha-Mycarosylerythronolide B + dTDP
    2.4.1.329
      R10987 Sucrose 6'-phosphate + Orthophosphate  D-Glucose 1-phosphate + beta-D-Fructose 6-phosphate
    2.4.1.330
      R10988 UDP-glucose + beta-D-Glucosyl crocetin  UDP + beta-D-Gentiobiosyl crocetin
      R10989 UDP-glucose + Bis(beta-D-glucosyl) crocetin  UDP + trans-Crocetin (beta-D-glucosyl) (beta-D-gentibiosyl) ester
      R10990 UDP-glucose + trans-Crocetin (beta-D-glucosyl) (beta-D-gentibiosyl) ester  UDP + Crocin
    2.4.1.331
      R10955 dTDP-L-rhamnose + 8-Demethyltetracenomycin C  dTDP + 8-Demethyl-8-alpha-L-rhamnosyltetracenomycin C
    2.4.1.332
      R11127 2-O-(alpha-D-Glucopyranosyl)glycerol + Orthophosphate  beta-D-Glucose 1-phosphate + Glycerol
    2.4.1.333
      R11128 1,2-beta-D-Glucan(n) + (n-2) Orthophosphate  Sophorose + (n-2) D-Glucose 1-phosphate
    2.4.1.334
      R11140 1,3-alpha-D-Glucan(n) + (n-2) Orthophosphate  Nigerose + (n-2) beta-D-Glucose 1-phosphate
    2.4.1.335
      R11224 UDP-2,3-diacetamido-2,3-dideoxy-alpha-D-glucuronate + Archaeal dolichyl N-acetyl-alpha-D-glucosaminyl phosphate  UDP + Archaeal dolichyl 3-O-(2,3-diacetamido-2,3-dideoxy-beta-D-glucuronsyl)-N-acetyl-alpha-D-glucosaminyl phosphate
    2.4.1.336
      R02689 UDP-glucose + 1,2-Diacyl-sn-glycerol  UDP + 3-D-Glucosyl-1,2-diacylglycerol
    2.4.1.337
      R10850 UDP-glucose + 1,2-Diacyl-sn-glycerol  UDP + 1,2-Diacyl-3-alpha-D-glucosyl-sn-glycerol
      R12902 UDP-D-glucose + 1,2-Diacyl-sn-glycerol  UDP + alpha-Glc-DAG
    2.4.1.338
      R11241 Validoxylamine A + UDP-glucose  Validamycin A + UDP
    2.4.1.339
      R11398 beta-1,2-Mannobiose + Orthophosphate  D-Mannose + D-Mannose 1-phosphate
    2.4.1.340
      R11397 1,2-beta-Oligomannan(n) + Orthophosphate  1,2-beta-Oligomannan(n-1) + D-Mannose 1-phosphate
    2.4.1.342
      R11530 ADP-glucose + D-Glucose 1-phosphate  ADP + alpha-Maltose 1-phosphate
    2.4.1.343
      R11599 UDP-alpha-D-galactose + N-Acetyl-D-glucosaminyldiphosphoundecaprenol  UDP + alpha-D-Gal-(1->3)-alpha-D-GlcNAc-diphospho-ditrans,octacis-undecaprenol
    2.4.1.344
      R11601 GDP-L-fucose + beta-D-Galactosyl-(1->4)-N-acetyl-beta-D-glucosaminyl-R  GDP + alpha-L-Fucosyl-(1->2)-beta-D-galactosyl-(1->4)-N-acetyl-beta-D-glucosaminyl-R
    2.4.1.345
      R11702 GDP-mannose + 1-Phosphatidyl-D-myo-inositol  GDP + 2-O-(alpha-D-Mannosyl)-1-phosphatidyl-1D-myo-inositol
      R12038 GDP-D-mannose + 1-Phosphatidyl-D-myo-inositol  GDP + Phosphatidyl-myo-inositol monomannoside
    2.4.1.346
      R11703 GDP-mannose + 2-O-(alpha-D-Mannosyl)-1-phosphatidyl-1D-myo-inositol  GDP + 2,6-Di-O-alpha-D-mannosyl-1-phosphatidyl-1D-myo-inositol
      R11704 GDP-mannose + 2-O-(6-O-Acyl-alpha-D-mannosyl)-1-phosphatidyl-1D-myo-inositol  GDP + 2-O-(6-O-Acyl-alpha-D-mannosyl)-6-O-alpha-D-mannosyl-1-phosphatidyl-1D-myo-inositol
      R12040 GDP-D-mannose + Phosphatidyl-myo-inositol monomannoside  GDP + Phosphatidyl-myo-inositol dimannoside
      R12041 GDP-D-mannose + Triacylated phosphatidyl-myo-inositol monomannoside  GDP + Triacylated phosphatidyl-myo-inositol dimannoside
    2.4.1.347
      R11783 ADP-glucose + D-Glucose 6-phosphate  ADP + alpha,alpha'-Trehalose 6-phosphate
    2.4.1.348
      R11937 GDP-mannose + N-Acetyl-D-glucosaminyldiphosphoundecaprenol  GDP + alpha-D-Mannosyl-(1->3)-N-acetyl-alpha-D-glucosaminyl-diphospho-ditrans,octacis-undecaprenol
    2.4.1.349
      R11938 2 GDP-mannose + alpha-D-Mannosyl-(1->3)-N-acetyl-alpha-D-glucosaminyl-diphospho-ditrans,octacis-undecaprenol  2 GDP + alpha-D-Mannosyl-(1->3)-alpha-D-mannosyl-(1->3)-alpha-D-mannosyl-(1->3)-N-acetyl-alpha-D-glucosaminyl-diphospho-ditrans,octacis-undecaprenol
    2.4.1.350
      R11939 UDP-glucose + Mogrol  Mogroside IE + UDP
    2.4.1.351
      R11972 UDP-L-rhamnose + alpha-D-Galacturonosyl-[(1->2)-alpha-L-rhamnosyl-(1->4)-alpha-D-galacturonosyl]n  UDP + [(1->2)-alpha-L-Rhamnosyl-(1->4)-alpha-D-galacturonosyl]n
    2.4.1.352
      R11959 2-O-(alpha-D-Glucopyranosyl)-D-glycerate + Orthophosphate  D-Glucose 1-phosphate + D-Glycerate
    2.4.1.353
      R12012 GDP-6-deoxy-alpha-D-altrose + Sordaricin  4'-O-Demethylsordarin + GDP
    2.4.1.354
      R10638 Mandelonitrile + UDP-glucose  Prunasin + UDP
    2.4.1.355
      R12014 n UDP-N-acetyl-alpha-D-glucosamine + 4-O-(D-Ribitylphospho)n-di[(2R)-1-glycerophospho]-N-acetyl-beta-D-mannosaminyl-(1->4)-N-acetyl-alpha-D-glucosaminyl-diphospho-ditrans,octacis-undecaprenol  n UDP + 4-O-(2-N-Acetyl-beta-D-glucosaminyl-D-ribitylphospho)n-di[(2R)-1-glycerophospho]-N-acetyl-beta-D-mannosaminyl-(1->4)-N-acetyl-alpha-D-glucosaminyl-diphospho-ditrans,octacis-undecaprenol
      R12872 n UDP-N-acetyl-D-glucosamine + G13173  n UDP + beta-O-GlcNAcylated WTA
      R12316 G10558 + UDP-N-acetyl-D-glucosamine  G13127 + UDP
    2.4.1.356
      R12100 UDP-glucuronate + Archaeal dolichyl alpha-D-glucosyl phosphate  UDP + Archaeal dolichyl beta-D-glucuronosyl-(1->4)-alpha-D-glucosyl phosphate
    2.4.1.357
      R12088 UDP-glucose + Phloretin  UDP + Phlorizin
    2.4.1.358
      R12160 UDP-glucose + 2-Acylphloroglucinol  UDP + 2-Acylphloroglucinol 1-O-beta-D-glucoside
    2.4.1.359
      R12243 2-O-(alpha-D-Glucopyranosyl)glycerol + Orthophosphate  D-Glucose 1-phosphate + Glycerol
    2.4.1.360
      R12290 UDP-glucose + 2'-Hydroxy-beta-oxodihydrochalcone  UDP + 3'-(beta-D-Glucopyranosyl)-2'-hydroxy-beta-oxodihydrochalcone
    2.4.1.361
      R12338 2 GDP-mannose + Bis(myo-inositol) 1,3'-phosphate  2 GDP + 2-O-(beta-D-Mannosyl-(1->2)-beta-D-mannosyl)-bis(myo-inositol) 1,3'-phosphate
      R12339 GDP-mannose + Bis(myo-inositol) 1,3'-phosphate  GDP + 2-O-(beta-D-Mannosyl)-bis(myo-inositol) 1,3'-phosphate
      R12340 GDP-mannose + 2-O-(beta-D-Mannosyl)-bis(myo-inositol) 1,3'-phosphate  GDP + 2-O-(beta-D-Mannosyl-(1->2)-beta-D-mannosyl)-bis(myo-inositol) 1,3'-phosphate
    2.4.1.362
      R12349 Sucrose + Dextran  D-Fructose + (1->6)-alpha-D-Glucan containing a (1->3)-alpha-D-glucose branch
    2.4.1.363
      R12382 UDP-glucose + Protopanaxadiol  UDP + Ginsenoside C-K
    2.4.1.364
      R12383 UDP-glucose + Protopanaxadiol  UDP + (20S)-Ginsenoside Rh2
      R12384 UDP-glucose + Ginsenoside C-K  UDP + Ginsenoside F2
    2.4.1.365
      R12385 UDP-glucose + (20S)-Ginsenoside Rh2  UDP + Ginsenoside Rg3
      R12386 UDP-glucose + Ginsenoside F2  UDP + Ginsenoside Rd
    2.4.1.366
      R12387 UDP-glucose + Ginsenoside F1  UDP + Ginsenoside Rg1
      R12995 UDP-glucose + Protopanaxatriol  UDP + Ginsenoside F1
    2.4.1.367
      R12387 UDP-glucose + Ginsenoside F1  UDP + Ginsenoside Rg1
      R12388 UDP-glucose + Protopanaxatriol  UDP + Ginsenoside Rh1
    2.4.1.368
      R12389 UDP-glucose + Oleanolic acid  UDP + Oleanolate 3-O-beta-D-glucoside
    2.4.1.369
      R12469 UDP-glucose + Enterochelin  UDP + Monoglucosyl-enterobactin
      R12470 UDP-glucose + Monoglucosyl-enterobactin  UDP + Diglucosyl-enterobactin
      R12471 UDP-glucose + Diglucosyl-enterobactin  UDP + Triglucosyl-enterobactin
    2.4.1.370
      R12472 GDP-mannose + Very-long-chain inositol phospho-(2'R)-2'-hydroxyphytoceramide  Very-long-chain mannosylinositol phospho-(2'R)-2'-hydroxyphytoceramide + GDP
    2.4.1.371
      R12525 2 GDP-mannose + [alpha-D-Man-(1->3)-alpha-D-Man-(1->3)-alpha-D-Man-(1->2)-alpha-D-Man-(1->2)]n-alpha-D-Man-(1->3)-alpha-D-Man-(1->3)-alpha-D-Man-(1->3)-alpha-D-GlcNAc-diphospho-ditrans,octacis-undecaprenol  2 GDP + alpha-D-Man-(1->2)-alpha-D-Man-(1->2)-[alpha-D-Man-(1->3)-alpha-D-Man-(1->3)-alpha-D-Man-(1->2)-alpha-D-Man-(1->2)]n-alpha-D-Man-(1->3)-alpha-D-Man-(1->3)-alpha-D-Man-(1->3)-alpha-D-GlcNAc-diphospho-ditrans,octacis-undecaprenol
      R12526 2 GDP-mannose + alpha-D-Man-(1->2)-alpha-D-Man-(1->2)-[alpha-D-Man-(1->3)-alpha-D-Man-(1->3)-alpha-D-Man-(1->2)-alpha-D-Man-(1->2)]n-alpha-D-Man-(1->3)-alpha-D-Man-(1->3)-alpha-D-Man-(1->3)-alpha-D-GlcNAc-diphospho-ditrans,octacis-undecaprenol  2 GDP + [alpha-D-Man-(1->3)-alpha-D-Man-(1->3)-alpha-D-Man-(1->2)-alpha-D-Man-(1->2)]n-alpha-D-Man-(1->3)-alpha-D-Man-(1->3)-alpha-D-Man-(1->3)-alpha-D-GlcNAc-diphospho-ditrans,octacis-undecaprenol
    2.4.1.372
      R12527 Sucrose + 1,3-alpha-D-Glucan(n)  D-Fructose + 1,3-alpha-D-Glucan(n+1)
    2.4.1.373
      R12528 Sucrose + Dextran  D-Fructose + (1->6)-alpha-D-Glucan containing a (1->2)-alpha-D-glucose branch
    2.4.1.374
      R12529 GDP-mannose + 1,2-beta-Oligomannan(n)  GDP + 1,2-beta-Oligomannan(n+1)
    2.4.1.376
      R09315 UDP-D-glucose + [Protein]-L-serine  UDP + G13051
    2.4.1.377
      R12739 dTDP-L-rhamnose + alpha-D-Galactosyl-diphospho-ditrans,octacis-undecaprenol  dTDP + G13156
    2.4.1.378
      R12740 GDP-D-mannose + G13156  GDP + G13158
    2.4.1.379
      R12741 GDP-D-mannose + alpha-D-Galactosyl-diphospho-ditrans,octacis-undecaprenol  GDP + G13159
    2.4.1.380
      R12742 GDP-D-mannose + G13159  GDP + G13160
    2.4.1.381
      R12743 dTDP-L-rhamnose + G13160  dTDP + G13154
    2.4.1.382
      R12744 CDP-abequose + G13155  CDP + G13161
    2.4.1.383
      R12745 GDP-D-mannose + G13156  GDP + G13162
    2.4.1.386

The hierarchy described above: Enzymatic Reactions
KEGG BRITE hierarchy br08201
